Estradiol undecylate (USAN/INN)
KEGG drug D04065
Also called: Delestrec (TN)

Properties
  Formula: C29H44O3
  Exact mass: 440.3290
  Mol weight: 440.66

Efficacy
  Menstruation disorder agent, Estrogen receptor agonist

Targets
  NR3A (ESR)

Pathways of the targets
  Estrogen signaling pathway (hsa04915)

Metabolism
  Enzyme: CYP3A4

Class
  Hormonal agent
  DG01986  Estrogen
  DG01584  Estrogen receptor agonist
  Metabolizing enzyme substrate
  DG01633  CYP3A/CYP3A4 substrate
  DG02913  CYP3A4 substrate

Classification
  Anatomical Therapeutic Chemical (ATC) classification > G GENITO URINARY SYSTEM AND SEX HORMONES > G03 SEX HORMONES AND MODULATORS OF THE GENITAL SYSTEM > G03C ESTROGENS > G03CA Natural and semisynthetic estrogens, plain > G03CA03 Estradiol
  Drug groups > Hormonal agent > DG01986  Estrogen > DG00462  Estradiol
  Drug groups > Hormonal agent > DG01584  Estrogen receptor agonist > DG00462  Estradiol
  Drug groups > Metabolizing enzyme substrate > DG01633  CYP3A/CYP3A4 substrate > DG02913  CYP3A4 substrate > DG00462  Estradiol
  Target-based classification of drugs > Nuclear receptors > Estrogen like receptors > Estrogen receptor > NR3A (ESR)
  Drug metabolizing enzymes and transporters [br08309.html] > Drug metabolizing enzymes

Comment
  Estrogen
  ATC code: G03CA03
  Chemical structure group: DG00462
  Product (DG00462): D00105<JP/US> D01413<JP/US> D04061<US> D04063<US> D07918<US>

Cross-references
  CAS: 3571-53-7
  PubChem: 47206022
  LigandBox: D04065
  J-GLOBAL: J8.162K
